# IRAK4 (interleukin 1 receptor associated kinase 4)

Organism: Homo sapiens
Source: Phospho.ELM

Substrates and sites (1):
- IRAK1 (interleukin 1 receptor associated kinase 1): S376; T387
